Organisms with evidence: Aquipseudomonas alcaligenes
Source: MetaCyc

Reactions in order:
1. 3-methylphenol + oxygen + NADH + H+ => 3-hydroxybenzyl alcohol + NAD+ + H2O (EC 1.14.13.-)
   enzyme: 3-methylphenol methylhydroxylase, gene not recorded (protein xylenol methylhydroxylase subunit); cofactors: NADH; inhibited by hydrogen cyanide
2. 3-hydroxybenzyl alcohol + NAD+ => 3-hydroxybenzaldehyde + NADH + H+ (EC 1.1.1.90)
   enzyme: 3-hydroxybenzyl alcohol, gene not recorded (protein benzyl alcohol dehydrogenase); inhibited by p-chloromercuribenzoate
3. 3-hydroxybenzaldehyde + NADP+ + H2O => 3-hydroxybenzoate + NADPH + 2 H+ (EC 1.2.1.7)
   enzyme: 3-hydroxybenzaldehyde dehydrogenase, gene not recorded
4. 3-hydroxybenzoate + oxygen + NADH + H+ => gentisate + H2O + NAD+ (EC 1.14.13.24)
   enzyme: 3-hydroxybenzoate 6-hydroxylase [Pseudomonas alcaligenes], encoded by xlnD (Q9F131); cofactors: FAD
5. 3-hydroxybenzoate + oxygen + NADPH + H+ => protocatechuate + H2O + NADP+ (EC 1.14.13.23)
   enzyme: 3-hydroxybenzoate 4-hydroxylase, gene not recorded
   follows step 3

Genes (1): xlnD

Pathway name: m-cresol degradation

Identifier: M-CRESOL-DEGRADATION-PWY
Synonyms: m-cresol degradation,3-methylphenol degradation
Pathway class: Aromatic Compound Degradation
Linked pathways: protocatechuate -> protocatechuate degradation II (ortho-cleavage pathway)
Expected taxonomic range: Pseudomonadota
Key reactions: 3,5-xylenol methylhydroxylase
